MNXR102289: Cytochrome P450 4B1

Reaction: (5Z,8Z,11Z,14Z)-eicosatetraenoate + H(+) + O2 + NADPH = (12S)-hydroxy-(5Z,8Z,10E,14Z)-eicosatetraenoate + NADP(+) + H2O
Mass and charge balanced.

The same reaction in each source database:
- BiGG P4504B1r (Cytochrome P450 4B1): H2O H2O + Nicotinamide adenine dinucleotide phosphate + 12 hydroxy arachidonic acid = H+ + Nicotinamide adenine dinucleotide phosphate - reduced + O2 O2 + Arachidonic acid
- VMH P4504B1r: O2 + arachidonate + h + Nicotinamide adenine dinucleotide phosphate - reduced => Water + Nicotinamide adenine dinucleotide phosphate + 12 hydroxy arachidonic acid
